# DNA polymerase mu
KEGG ortholog K03513
Symbol: POLM
EC: 2.7.7.7

Pathways:
Non-homologous end-joining (map03450)

Functional classification:
KEGG Orthology (KO) > Brite Hierarchies > Protein families: genetic information processing > DNA repair and recombination proteins
Enzymes > 2. Transferases > 2.7  Transferring phosphorus-containing groups > 2.7.7  Nucleotidyltransferases > 2.7.7.7  DNA-directed DNA polymerase
DNA repair and recombination proteins > Eukaryotic type > DSBR (double strand breaks repair) > NHEJ (non-homologous end-joining) > X-family DNA polymerases
DNA polymerases [br01612.html] > DNA polymerases in prokaryotes, eukaryotes and viruses

Genes in model organisms:
Homo sapiens (human): POLM
Mus musculus (house mouse): Polm
Rattus norvegicus (rat): Polm
Danio rerio (zebrafish): polm

Cross-references:
GO: 0016448

References:
Capp JP et al. Involvement of DNA polymerase mu in the repair of a specific subset of DNA double-strand breaks in mammalian cells. Nucleic Acids Res 35:3551-60 (2007) doi:10.1093/nar/gkm243
